Mirlet7g (MGI:MGI:2676800)
GO-CAM causal activity model. Organism: Mus musculus.

Annotated activities:
- Mirlet7g has mRNA 3'-UTR binding [direct assay: PMID 32109384]
- Mirlet7g has mRNA base-pairing post-transcriptional repressor activity [direct assay: PMID 32109384]
- Mirlet7g acts causally upstream of or within cellular response to lipopolysaccharide [direct assay: PMID 18762567]
- Mirlet7g acts causally upstream of or within miRNA-mediated gene silencing by inhibition of translation (input Rbfox2) [mutant phenotype: PMID 32109384]
- Mirlet7g acts causally upstream of or within sensory perception of sound [expression pattern: PMID 23646144]
- Mirlet7g acts causally upstream of or within response to oxygen levels [direct assay: PMID 18723672]
- Mirlet7g acts causally upstream of or within miRNA-mediated gene silencing by inhibition of translation (occurs in heart; input Rbfox2) [direct assay: PMID 32109384]
- Mirlet7g acts causally upstream of or within cellular senescence [direct assay: PMID 25751060]
Other statements:
- Mirlet7g (part of RISC complex) [direct assay: PMID 23185045]